DCTN1-p150 (Dynactin 1, p150 subunit)
Drosophila melanogaster, DroID transcription factor to gene interactions

Targets from REDfly-18-JAN-11 (2):
- ninaE (neither inactivation nor afterpotential E)
- DCTN1-p150 (Dynactin 1, p150 subunit)
